PKN2: innate immunity interactions
Curated in InnateDB. Organism: Homo sapiens.

- PDPK1 interacts with PKN2 (physical association). two hybrid, PMID 10764742; pull down, embryonic kidney cell line, PMID 10764742; affinity chromatography technology, PMID 11781095
- PKN2 interacts with ELAVL1 (physical association; PKN2 rna). anti bait coimmunoprecipitation, epithelial cell, cervical cancer cell line, PMID 19322201